# 5-dehydro-4-deoxy-D-glucuronate ketol-isomerase
KEGG reaction R04383

## Equation
5-Dehydro-4-deoxy-D-glucuronate <=> (4S)-4,6-Dihydroxy-2,5-dioxohexanoate

## Compounds
  5-Dehydro-4-deoxy-D-glucuronate (C04053, C6H8O6)
  (4S)-4,6-Dihydroxy-2,5-dioxohexanoate (C04349, C6H8O6)

## Substrate-product pairs
  5-Dehydro-4-deoxy-D-glucuronate / (4S)-4,6-Dihydroxy-2,5-dioxohexanoate (RC00541)

## Pathways
  Pentose and glucuronate interconversions (map00040)
  Metabolic pathways (map01100)

## Enzymes
  5-dehydro-4-deoxy-D-glucuronate isomerase (EC 5.3.1.17)

## Orthologs
  4-deoxy-L-threo-5-hexosulose-uronate ketol-isomerase (kduI, K01815): E. coli kduI

## Cross-references
  RHEA: 23899
